Hinokitiol glucoside
KEGG compound C15451
Also called: beta-Thujaplicin 2-O-beta-D-glucoside

Properties:
- Formula: C16H22O7
- Exact mass: 326.1366
- Mol weight: 326.3417

Cross-references:
- PubChem: 17396448
- ChEBI: 79949
- NIKKAJI: J679.087I
